RING1
Organism: Homo sapiens

Complexes listed under this subunit:
RBP-Jkappa-RING1-KyoT2 complex: RBPJ, RING1, FHL1 [CORUM, Compleat; PMID 14999091]
Non-canonical polycomb repressive complex 1.4, RING1-RYBP variant: BMI1, RING1, RYBP [ComplexPortal; PMID 22325352, 14755292, 33202645]
Non-canonical polycomb repressive complex 1.4, RING1-YAF2 variant: BMI1, RING1, YAF2 [ComplexPortal; PMID 22325352, 14755292, 33202645]
Non-canonical polycomb repressive complex 1.2, RING1-YAF2 variant: PCGF2, RING1, YAF2 [ComplexPortal; PMID 22325352, 14755292, 33202645]
Non-canonical polycomb repressive complex 1.2, RING1-RYBP variant: PCGF2, RING1, RYBP [ComplexPortal; PMID 22325352, 14755292, 33202645]
Polycomb repressive complex 1, RING1-PCGF4-CBX2-PHC3 variant: BMI1, RING1, CBX2, PHC3 [ComplexPortal; PMID 22325352, 34009336, 28087428, 14755292, 34680880]
Polycomb repressive complex 1, RING1-PCGF4-CBX7-PHC2 variant: CBX7, BMI1, RING1, PHC2 [ComplexPortal; PMID 34009336, 14755292, 34659360, 33202645, 34680880]
Polycomb repressive complex 1, RING1-PCGF4-CBX2-PHC1 variant: BMI1, PHC1, RING1, CBX2 [ComplexPortal; PMID 22325352, 34009336, 28087428, 14755292, 34680880]
Polycomb repressive complex 1, RING1-PCGF4-CBX2-PHC2 variant: BMI1, RING1, CBX2, PHC2 [ComplexPortal; PMID 22325352, 34009336, 28087428, 14755292, 34680880]
Polycomb repressive complex 1, RING1-PCGF2-CBX2-PHC2 variant: PCGF2, RING1, CBX2, PHC2 [ComplexPortal; PMID 22325352, 34009336, 28087428, 14755292, 34680880]
Polycomb repressive complex 1, RING1-PCGF2-CBX2-PHC1 variant: PCGF2, PHC1, RING1, CBX2 [ComplexPortal; PMID 22325352, 34009336, 28087428, 14755292, 34680880]
Polycomb repressive complex 1, RING1-PCGF2-CBX2-PHC3 variant: PCGF2, RING1, CBX2, PHC3 [ComplexPortal; PMID 22325352, 34009336, 28087428, 14755292, 34680880]
Polycomb repressive complex 1, RING1-PCGF2-CBX6-PHC3 variant: CBX6, PCGF2, RING1, PHC3 [ComplexPortal; PMID 22325352, 34009336, 28087428, 14755292, 34680880]
RING1-Polycomb repressive complex: CBX4, BMI1, PHC1, RING1 [CORUM, Compleat, ComplexPortal; PMID 26711500, 22325352, 34009336, 28087428, 9199346, 14755292, 34680880]
Polycomb repressive complex 1, RING1-PCGF4-CBX6-PHC3 variant: CBX6, BMI1, RING1, PHC3 [ComplexPortal; PMID 33202645, 26711500, 28087428, 14755292, 29089522, 34680880]
Polycomb repressive complex 1, RING1-PCGF4-CBX7-PHC3 variant: CBX7, BMI1, RING1, PHC3 [ComplexPortal; PMID 34009336, 28087428, 14755292, 34659360, 33202645, 34680880]
Polycomb repressive complex 1, RING1-PCGF4-CBX4-PHC3 variant: CBX4, BMI1, RING1, PHC3 [ComplexPortal; PMID 26711500, 22325352, 34009336, 28087428, 14755292, 34680880]
Polycomb repressive complex 1, RING1-PCGF4-CBX8-PHC2 variant: BMI1, RING1, PHC2, CBX8 [ComplexPortal; PMID 34009336, 28087428, 14755292, 34592789, 33202645, 34680880]
Polycomb repressive complex 1, RING1-PCGF4-CBX8-PHC1 variant: BMI1, PHC1, RING1, CBX8 [ComplexPortal; PMID 34009336, 28087428, 14755292, 34592789, 33202645, 34680880]
Polycomb repressive complex 1, RING1-PCGF4-CBX4-PHC2 variant: CBX4, BMI1, RING1, PHC2 [ComplexPortal; PMID 26711500, 22325352, 34009336, 28087428, 14755292, 34680880]
Polycomb repressive complex 1, RING1-PCGF4-CBX7-PHC1 variant: CBX7, BMI1, PHC1, RING1 [ComplexPortal; PMID 34009336, 28087428, 14755292, 34659360, 33202645, 34680880]
Polycomb repressive complex 1, RING1-PCGF4-CBX8-PHC3 variant: BMI1, RING1, PHC3, CBX8 [ComplexPortal; PMID 34009336, 28087428, 14755292, 34592789, 33202645, 34680880]
Polycomb repressive complex 1, RING1-PCGF2-CBX8-PHC3 variant: PCGF2, RING1, PHC3, CBX8 [ComplexPortal; PMID 34009336, 28087428, 14755292, 34592789, 33202645, 34680880]
Polycomb repressive complex 1, RING1-PCGF2-CBX4-PHC1 variant: CBX4, PCGF2, PHC1, RING1 [ComplexPortal; PMID 26711500, 22325352, 34009336, 28087428, 14755292, 34680880]
Polycomb repressive complex 1, RING1-PCGF2-CBX8-PHC2 variant: PCGF2, RING1, PHC2, CBX8 [ComplexPortal; PMID 34009336, 28087428, 14755292, 34592789, 33202645, 34680880]
Polycomb repressive complex 1, RING1-PCGF2-CBX8-PHC1 variant: PCGF2, PHC1, RING1, CBX8 [ComplexPortal; PMID 34009336, 28087428, 14755292, 34592789, 33202645, 34680880]
Polycomb repressive complex 1, RING1-PCGF2-CBX7-PHC3 variant: CBX7, PCGF2, RING1, PHC3 [ComplexPortal; PMID 34009336, 28087428, 14755292, 34659360, 33202645, 34680880]
Polycomb repressive complex 1, RING1-PCGF2-CBX7-PHC1 variant: CBX7, PCGF2, PHC1, RING1 [ComplexPortal; PMID 34009336, 28087428, 14755292, 34659360, 33202645, 34680880]
Polycomb repressive complex 1, RING1-PCGF2-CBX4-PHC3 variant: CBX4, PCGF2, RING1, PHC3 [ComplexPortal; PMID 26711500, 22325352, 34009336, 28087428, 14755292, 34680880]
Polycomb repressive complex 1, RING1-PCGF2-CBX6-PHC1 variant: CBX6, PCGF2, PHC1, RING1 [ComplexPortal; PMID 33202645, 34009336, 28087428, 14755292, 29089522, 34680880]
Polycomb repressive complex 1, RING1-PCGF2-CBX6-PHC2 variant: CBX6, PCGF2, RING1, PHC2 [ComplexPortal; PMID 33202645, 34009336, 28087428, 14755292, 29089522, 34680880]
Polycomb repressive complex 1, RING1-PCGF2-CBX7-PHC2 variant: CBX7, PCGF2, RING1, PHC2 [ComplexPortal; PMID 34009336, 28087428, 14755292, 34659360, 33202645, 34680880]
Polycomb repressive complex 1, RING1-PCGF2-CBX4-PHC2 variant: CBX4, PCGF2, RING1, PHC2 [ComplexPortal; PMID 26711500, 22325352, 34009336, 28087428, 14755292, 34680880]
Polycomb repressive complex 1, RING1-PCGF4-CBX6-PHC2 variant: CBX6, BMI1, RING1, PHC2 [ComplexPortal; PMID 33202645, 26711500, 34009336, 28087428, 14755292, 29089522, 34680880]
Polycomb repressive complex 1, RING1-PCGF4-CBX6-PHC1 variant: CBX6, BMI1, PHC1, RING1 [ComplexPortal; PMID 33202645, 26711500, 34009336, 28087428, 14755292, 29089522, 34680880]